iAM_Pk459: Fructose and mannose metabolism
Organism: Plasmodium knowlesi strain H
3 reactions and 3 genes.
The model file names no subsystems; reactions are grouped by the subsystem or pathway that their identifiers have in BiGG, VMH, KEGG or MetaCyc, so a group may be only a fragment of its pathway.

- GDP-4-dehydro-6-deoxy-D-mannose + H+ + Nicotinamide adenine dinucleotide phosphate - reduced → GDP-L-fucose + Nicotinamide adenine dinucleotide phosphate in the cytosol. GDP-L-fucose synthase (EC 1.1.1.271), encoded by PKNH_0813800.
- GTP + H+ + D-Mannose 1-phosphate → GDP-D-mannose + Diphosphate in the cytosol. Mannose 1 phosphate guanylyltransferase (EC 2.7.7.13), encoded by PKNH_1337100.
- D-Glucose + H+ + Nicotinamide adenine dinucleotide - reduced → Nicotinamide adenine dinucleotide + D-Sorbitol in the cytosol. Aldehyde Reductase (EC 1.1.1.21), encoded by PKNH_1106700.

Genes: PKNH_0813800, PKNH_1337100, PKNH_1106700